CggR regulon
Lactobacillus acidophilus NCFM, RegPrecise 3

Biological process: Glycolysis
Effector: Fructose-1,6-bisphosphate
Regulator family: SorC
Regulator locus tag: LBA0697
Regulog: CggR - Lactobacillaceae
Regulator type: Transcription factor
Regulation mode: repressor
Size: 4 genes in 1 operons
Method: comparative genomics reconstruction; positions are relative to the first gene's start codon

Regulated operons:
- cggR-gap-pgk-tpiA. Site: TGGATTCGGACTTTTCTTTGCTCGAAGCGCTCGTTCC at 1 (score 8). Genes: cggR (LBA0697): Transcriptional regulator of central glycolytic gene, SorC family; gap (LBA0698): NAD-dependent glyceraldehyde-3-phosphate dehydrogenase (EC 1.2.1.12); pgk (LBA0699): Phosphoglycerate kinase (EC 2.7.2.3); tpiA (LBA0700): Triosephosphate isomerase (EC 5.3.1.1).
